Lysosomal acid lipase deficiency
KEGG disease H00148
Category: Inherited metabolic disorder, Lysosomal disease

Lysosomal acid lipase (LAL) deficiency causes autosomal recessive lysosomal storage disorders including Wolman disease (WOLD) and Cholesteryl ester storage disease (CESD). This disease is characterized by massive accumulation of cholesteryl ester and triglycerides. Wolman disease is the infantile form presenting in early infancy with diarrhea, massive hepatosplenomegaly, failure to thrive, and calcification of adrenal glands. Without treatment, hepatic failure and death occur within the first year of life. In CESD, hepatomegaly may be the only clinical abnormality, although lipid deposition is widespread. Although hematopoietic cell transplantation (HCT) was the only therapy, in 2015 sebelipase alfa was approved in the US and EU for the treatment of LAL deficiency.

Genes
  LIPA (lipase A, lysosomal acid type)

Pathways
  Lysosome (hsa04142)
  Cholesterol metabolism (hsa04979)
  Steroid biosynthesis (hsa00100)

Networks
  Efferocytosis (nt06535)
  Lysosome (nt06551)

Drugs
  Sebelipase alfa

Parent group
  Lysosomal storage disease

Subgroups
  Wolman disease (WOLD)
  Cholesterol ester storage disease (CESD)

Classification
  Human diseases in ICD-11 classification > 05 Endocrine, nutritional or metabolic diseases > Metabolic disorders > Inborn errors of metabolism > 5C56  Lysosomal diseases
  Pathway-based classification of diseases > Cellular processes > nt06535  Efferocytosis
  Pathway-based classification of diseases > Cellular processes > nt06551  Lysosome

Cross-references
  ICD-11: 5C56.0Y
  MeSH: D015223 D015217
  OMIM: 278000 620151

References
  Du H et al. Molecular and enzymatic analyses of lysosomal acid lipase in cholesteryl ester storage disease. Mol Genet Metab 64:126-34 (1998) PMID:9705237
  Redonnet-Vernhet I et al. Cholesteryl ester storage disease: relationship between molecular defects and in situ activity of lysosomal acid lipase. Biochem Mol Med 62:42-9 (1997) PMID:9367797
  Tolar J et al. Long-term metabolic, endocrine, and neuropsychological outcome of hematopoietic cell transplantation for Wolman disease. Bone Marrow Transplant 43:21-7 (2009) doi:10.1038/bmt.2008.273
